a 3'-terminal ribonucleotide 3'-(5'-diphosphoguanosine)-RNA (cpd43181) in ModelSEED biochemistry

Formed in:
- H+ + a 3'-end 3'-phospho-ribonucleotide-RNA + N(pros)-(5'-guanosyl-phosphono)-L-histidyl-[RNA ligase] <=> a 3'-terminal ribonucleotide 3'-(5'-diphosphoguanosine)-RNA + L-histidyl-[RNA ligase] (rxn56461)
Consumed in:
- a 5'-end dephospho-ribonucleoside-RNA + a 3'-terminal ribonucleotide 3'-(5'-diphosphoguanosine)-RNA <=> H+ + GMP + a ribonucleotidyl-ribonucleotide-RNA (rxn56462)